A compound

## Properties
  Formula: C20H36O2
  Exact mass: 308.2715
  Mol weight: 308.50

## Reactions
  Geranylgeranyl diphosphate + 2 H2O <=> this compound + Diphosphate (R08992)
  Copal-8-ol diphosphate + H2O <=> this compound + Diphosphate (R10241, EC 4.2.3.141)

## Pathways
  Diterpenoid biosynthesis (map00904)
  Biosynthesis of secondary metabolites (map01110)

## Classification
  Lipids > PR  Prenol lipids > PR01 Isoprenoids > PR0104 C20 isoprenoids (diterpenes) > PR010403 Labdane and halimane diterpenoids
  Phytochemical compounds > Terpenoids > Diterpenoids (C20) > Labdanes
  Secondary metabolites in pathway maps [br08011.html] > Biosynthetic pathways and modules of secondary metabolites

The compound described above: Sclareol
KEGG compound C09183
Also called: (13R)-Labd-14-ene-8alpha,13-diol

## Cross-references
  CAS: 515-03-7
  PubChem: 11375
  LIPIDMAPS: LMPR0104030010
  KNApSAcK: C00000894
  PDB-CCD: UK6[PDBj]
  NIKKAJI: J13.989K
